Relations of Homo sapiens DMTF1 in Comparative Toxicogenomics Database, through Pathway Commons
Gene-to-gene relations here were derived automatically, often by joining two papers through a shared chemical. They need not mean that one gene acts on the other.

DMTF1 has its expression controlled by INS [PMID 28628672].
DMTF1 is affected by 1-nitropyrene [PMID 19041380]; 3-isobutyl-1-methyl-7H-xanthine [PMID 28628672]; Arsenic [PMID 25304211]; N(alpha)-methyl-L-tryptophan [PMID 31054353]; Resveratrol [PMID 23557933]; Selenium [PMID 19244175]; Vitamin E [PMID 19244175]; aflatoxin B1 [PMID 27153756]; benzo[a]pyrene [PMID 22316170]; bisphenol A [PMID 28628672]; bisphenol F [PMID 28628672]; copper(II) sulfate [PMID 19549813]; cyclosporin A [PMID 20106945, 25562108]; dexamethasone [PMID 28628672]; geraniol [PMID 27683099]; hydrogen peroxide [PMID 21179406]; indometacin [PMID 28628672]; ochratoxin A [PMID 29098329]; oxybenzone [PMID 36581016]; paclitaxel [PMID 15000894]; paracetamol [PMID 26690555]; perfluorooctane-1-sulfonic acid [PMID 27153767]; silicon dioxide [PMID 34973136]; sodium arsenite [PMID 29301061]; testosterone [PMID 33359661].
DMTF1 is affected by urethane [PMID 28818685]; valproic acid [PMID 23179753].